Organism: Escherichia coli O45:K1 (strain S88 / ExPEC)

Sub-pathway: (S)-tetrahydrodipicolinate from L-aspartate
Step 4 of 4: 4-hydroxy-tetrahydrodipicolinate reductase, gene dapB (ECS88_0031), UniProt B7MAF2, EC 1.17.1.8
  (S)-2,3,4,5-tetrahydrodipicolinate + NAD(+) + H2O = (2S,4S)-4-hydroxy-2,3,4,5-tetrahydrodipicolinate + NADH + H(+) [RHEA:35323]
  (S)-2,3,4,5-tetrahydrodipicolinate + NADP(+) + H2O = (2S,4S)-4-hydroxy-2,3,4,5-tetrahydrodipicolinate + NADPH + H(+) [RHEA:35331]
  Location: Cytoplasm
  Evidence for the pathway: by sequence model

Sub-pathway: LL-2,6-diaminopimelate from (S)-tetrahydrodipicolinate (succinylase route)
Step 1 of 3: 2,3,4,5-tetrahydropyridine-2,6-dicarboxylate N-succinyltransferase, gene dapD (ECS88_0175), UniProt B7MBE7, EC 2.3.1.117
  (S)-2,3,4,5-tetrahydrodipicolinate + succinyl-CoA + H2O = (S)-2-succinylamino-6-oxoheptanedioate + CoA [RHEA:17325]
  Location: Cytoplasm
  Evidence for the pathway: by sequence model
Step 3 of 3: Succinyl-diaminopimelate desuccinylase, gene dapE (ECS88_2652), UniProt B7MHW4, EC 3.5.1.18
  N-succinyl-(2S,6S)-2,6-diaminopimelate + H2O = (2S,6S)-2,6-diaminopimelate + succinate [RHEA:22608]
  Cofactors: Zn(2+), Co(2+)
  Evidence for the pathway: by sequence model

Sub-pathway: DL-2,6-diaminopimelate from LL-2,6-diaminopimelate
Step 1 of 1: Diaminopimelate epimerase, gene dapF (ECS88_4235), UniProt B7MH73, EC 5.1.1.7
  (2S,6S)-2,6-diaminopimelate = meso-2,6-diaminopimelate [RHEA:15393]
  Location: Cytoplasm
  Function: Catalyzes the stereoinversion of LL-2,6-diaminopimelate (L,L-DAP) to meso-diaminopimelate (meso-DAP), a precursor of L-lysine and an essential component of the bacterial peptidoglycan.
  Evidence for the pathway: by sequence model

Pathway: L-lysine biosynthesis via DAP pathway (amino-acid biosynthesis) in Escherichia coli O45:K1 (strain S88 / ExPEC).
